Regulon: ManR regulon
Organism: Bacteroides eggerthii DSM 20697
Source: RegPrecise 3
Regulator type: Transcription factor
Regulation mode: repressor
Size: 10 genes in 3 operons
Method: comparative genomics reconstruction; positions are relative to the first gene's start codon
Biological process: Mannose utilization; Mannosides utilization
Effector: Mannose
Regulator family: GntR/Others
Regulator locus tag: BACEGG_01984
Regulog: ManR - Bacteroidaceae

Regulated operons:
- pmi. Site: ATATATGTTCAAACAAAGTA at -29 (score 5.4). Genes: pmi (BACEGG_01985): Mannose-6-phosphate isomerase (EC 5.3.1.8).
- manR. Site: TACTTTGTTTGAACATATAT at -119 (score 5.4). Genes: manR (BACEGG_01984): Predicted transcriptional regulator of Mannose utilization, GntR family.
- manK-BACEGG_01987-susC_Man-1-susD_Man-1-PS51257-manA-BACEGG_01992-manP. Site: TATTATGTATGAACATGATA at -4 (score 5.6). Genes: manK (BACEGG_01986): predicted mannose kinase, ROK family; BACEGG_01987: hypothetical protein; susC_Man-1 (BACEGG_01988): TonB-dependent outer membrane transporter of mannan oligomers; susD_Man-1 (BACEGG_01989): Outer membrane polysaccharide binding protein for mannan oligomers; PS51257 (BACEGG_01990): PROKAR_LIPOPROTEIN; manA (BACEGG_01991): putative alpha-1,2-mannosidase; BACEGG_01992: hypothetical protein; manP (BACEGG_01993): Predicted mannose transporter, FucP family.
